NP 40208
organism not stated, Comparative Toxicogenomics Database, MeSH C529989

NP 40208 results in decreased activity of protein:
- TGFBR1 (PMID 18034274)

Interactions in context:
- NP 40208 binds to and results in decreased activity of TGFBR1 protein (PMID 22025605)
